Pathway figure: Exploring the mechanism of Zishen Quyu Jiedu formula in treating endometriosis based on network pharmacology and experimental verification
Paper: Exploring the mechanism of Zishen Quyu Jiedu formula in treating endometriosis based on network pharmacology and experimental verification. Ruolin Wang, et al. Front Endocrinol (Lausanne). 2025;16(NA). PMC12602249, F14

Caption: NRF2/HO-1 signaling pathway
